MNXR175101: xenobiotic-transporting ATPase

Reaction: H(+) [side 1] + ADP [side 1] + tobramycin [side 2] + phosphate [side 1] = ATP [side 1] + tobramycin [side 1] + H2O [side 1]
Mass and charge balanced. Transport between compartments.
Compounds:
- H(+) (MNXM1; mnx:PROTON), H, charge 1, SMILES [H+]
- ADP (MNXM40333; chebi:456216), C10H12N5O10P2, charge -3, SMILES NC1=NC=NC2=C1N=CN2[C@@H]1O[C@H](COP(=O)([O-])OP(=O)([O-])[O-])[C@@H](O)[C@H]1O
- tobramycin (MNXM95926; chebi:73678), C18H42N5O9, charge 5, SMILES [NH3+]C[C@H]1O[C@H](O[C@H]2[C@H](O)[C@@H](O[C@H]3O[C@H](CO)[C@@H](O)[C@H]([NH3+])[C@H]3O)[C@H]([NH3+])C[C@@H]2[NH3+])[C@H]([NH3+])C[C@@H]1O
- phosphate (MNXM9; chebi:43474), HO4P, charge -2, SMILES [H]OP(=O)([O-])[O-]
- ATP (MNXM3; chebi:30616), C10H12N5O13P3, charge -4, SMILES NC1=NC=NC2=C1N=CN2[C@@H]1O[C@H](COP(=O)([O-])OP(=O)([O-])OP(=O)([O-])[O-])[C@@H](O)[C@H]1O
- H2O (WATER; mnx:WATER), H2O, charge 0, SMILES [H]O[H]
EC numbers: 3.6.3.44 (Transferred entry: 7.6.2.2)

The same reaction in each source database:
- ModelSEED rxn18799 (xenobiotic-transporting ATPase; 3.6.3.44-RXN.ce.metaexp.CPD-14154_CPD-14154; ATP phosphohydrolase (steroid-exporting); ATP phosphohydrolase (xenobiotic-exporting); MDR protein; P-glycoprotein; PDR protein; multidrug-resistance protein; pleiotropic-drug-resistance protein; steroid-transporting ATPase): H2O [inside] + ATP [inside] + Tobramycin [inside] = ADP [inside] + Phosphate [inside] + H+ [inside] + Tobramycin [outside]
